EC 3.1.26.7: ribonuclease P4

Reaction catalysed:
- Endonucleolytic cleavage of RNA, removing 3'-extranucleotides from tRNA precursor
Class: Hydrolases (EC 3.-.-.-) > Acting on ester bonds (EC 3.1.-.-) > Endoribonucleases producing 5'-phosphomonoesters (EC 3.1.26.-)
